thyroid hormone metabolism II (via conjugation and/or degradation)

Source: MetaCyc pathway diagram

Identifier: PWY-6261

Processes:
1. A(H2) + L-thyroxine => H+ + iodide + A + 3,5,3'-triiodo-L-thyronine
   catalysed by: D1 (needs or is activated by L-selenocysteine [plasma membrane], selenide [plasma membrane]) (inhibited by propylthiouracil [plasma membrane]); D2
2. 3,5,3'-triiodo-L-thyronine => 3,3',5-triiodothyroacetate
3. 3,3',5-triiodothyroacetate + UDP-α-D-glucuronate => H+ + UDP + triiodothyroacetate ether glucuronide
   catalysed by: triiodothyroacetate phenol UDP-glucuronosyltransferase
4. UDP-α-D-glucuronate + 3,3',5-triiodothyroacetate => UDP + triiodothyroacetate ester glucuronide
   catalysed by: triiodothyroacetate acyl UDP-glucuronosyltransferase
5. 3,5,3'-triiodo-L-thyronine + UDP-α-D-glucuronate => 3,5,3'-triiodo-L-thyronine acyl β-D-glucuronide + UDP + H+
   catalysed by: UGT1A3
6. 3,5,3'-triiodo-L-thyronine => thyronamine
7. L-thyroxine => tetraiodothyroacetate
8. UDP-α-D-glucuronate + tetraiodothyroacetate => tetraiodothyroacetate ester glucuronide + UDP
   catalysed by: tetraiodothyroacetate acyl UDP-glucuronosyltransferase
9. PAPS + 3,5,3'-triiodo-L-thyronine => H+ + triiodothyronine sulfate + 3',5'-ADP
   catalysed by: ST1A2; P-PST (inhibited by 2,6-dichloro-4-nitrophenol)
10. UDP-α-D-glucuronate + tetraiodothyroacetate => tetraiodothyroacetate ether glucuronide + UDP + H+
   catalysed by: tetraiodothyroacetate phenol UDP-glucuronosyltransferase
11. UDP-α-D-glucuronate + 3,5,3'-triiodo-L-thyronine => UDP + H+ + 3,5,3'-triiodo-L-thyronine phenolic β-D-glucuronide
   catalysed by: UGT1A8
12. L-thyroxine + PAPS => 3',5'-ADP + H+ + thyroxine sulfate
   catalysed by: ST1A2; P-PST
13. L-thyroxine + UDP-α-D-glucuronate => UDP + L-thyroxine acyl β-D-glucuronide + H+
   catalysed by: UGT1A3
14. L-thyroxine + UDP-α-D-glucuronate => L-thyroxine phenolic β-D-glucuronide + H+ + UDP
   catalysed by: UGT1A3 (inhibited by 26,26,26,27,27,27-hexafluoro-1α,23(S),25-trihydroxyvitamin D3, emodin, (Z,Z)-bilirubin-IX α, imipramine, troglitazone, 17β-estradiol)
15. L-thyroxine => 3-iodothyronamine
